Chemical structures of grammicin and patulin, and a biosynthetic overview highlighting shared early steps and study-verified intermediates in Xylaria grammica
Functional characterization of grammicin biosynthesis genes in Xylaria grammica and strategies for enhanced metabolite production. Sunmin An, et al. Sci Rep. 2025;15(NA). PMC12749516, F1

Chemical structures of grammicin and patulin, and a biosynthetic overview highlighting shared early steps and study-verified intermediates in Xylaria grammica. (A) Chemical structures of grammicin and patulin (isomers). (B) Biosynthetic overview: the pink box denotes early 6-MSA–derived intermediates shared with the canonical patulin route; the blue box marks intermediates verified in the previous study (2,5-dihydroxybenzaldehyde and 2-(hydroxymethyl)cyclohexa−2,5-diene−1,4-dione) by Kim et al. (2021). Solid arrows indicate steps established in the patulin pathway; dashed arrows indicate unresolved/putative steps toward grammicin. The patulin pathway is adapted from Paul et al. (2010). Red labels highlight the two grammicin intermediates confirmed by Kim et al. (2021)
